# Aminosalicylic acid (USP)
KEGG drug D00162
Also called: Pamisyl (TN); Paser (TN)

Properties
  Formula: C7H7NO3
  Exact mass: 153.0426
  Mol weight: 153.14

Efficacy
  Antibacterial (tuberculostatic)

Diseases
  Tuberculosis

Class
  Antibacterial
  DG01966  Antitubercular

Classification
  Anatomical Therapeutic Chemical (ATC) classification > J ANTIINFECTIVES FOR SYSTEMIC USE > J04 ANTIMYCOBACTERIALS > J04A DRUGS FOR TREATMENT OF TUBERCULOSIS > J04AA Aminosalicylic acid and derivatives > J04AA01 4-Aminosalicylic acid
  USP drug classification > Antimycobacterials > Antituberculars > Aminosalicylic Acid
  Drug groups > Antibacterial > DG01966  Antitubercular > DG00638  Aminosalicylic acid
  Antimicrobials > Antibacterials > Folic acid biosynthesis inhibitor > Aminosalicylic acid
  New drug approvals in Europe [br08329.html] > European public assessment reports (EPAR) authorised medicine

Comment
  Aminosalicylic acid derivative
  Same as: C02518
  ATC code: J04AA01
  Chemical structure group: DG00638

Cross-references
  CAS: 65-49-6
  PubChem: 7847230
  PDB-CCD: BHA[PDBj]
  LigandBox: D00162
  NIKKAJI: J4.838K
